Chorismate biosynthesis in Gluconacetobacter diazotrophicus (strain ATCC 49037 / DSM 5601 / CCUG 37298 / CIP 103539 / LMG 7603 / PAl5)

Class: Metabolic intermediate biosynthesis

Sub-pathway: chorismate from D-erythrose 4-phosphate and phosphoenolpyruvate
Step 7 of 7: Chorismate synthase, gene aroC (GDI3230), UniProt A9H0U2, EC 4.2.3.5
  5-O-(1-carboxyvinyl)-3-phosphoshikimate = chorismate + phosphate [RHEA:21020]
  Cofactors: FMNH2
  Function: Catalyzes the anti-1,4-elimination of the C-3 phosphate and the C-6 proR hydrogen from 5-enolpyruvylshikimate-3-phosphate (EPSP) to yield chorismate, which is the branch point compound that serves as the starting substrate for the three terminal pathways of aromatic amino acid biosynthesis. This reaction introduces a second double bond into the aromatic ring system.
  Evidence for the pathway: by sequence model
